15d-PGJ2 actions
PPAR and immune system—what do we know?. Xia Zhang, et al. Int Immunopharmacol. ;2(8):1029-1044. PMC2543934, Fig. 4

Mechanisms of 15d-PGJ2 actions. 15d-PGJ2 may interact with a surface receptor(s) to initiate activation of signalling pathways (A). CRTH2 (chemokine receptor in T helper 2 cell) is expressed in Th2 cells and eosinophils. 15d-PGJ2 can interact with CRTH2 on eosinophils to trigger an increase in intracellular calcium resulting in activation of a signalling cascade. 15d-PGJ2 may additionally bind to a yet undefined PGD2-like receptor on the surface of neutrophils and Type 1 T (or NK) cells to increase cAMP and PKA activity. 15d-PGJ2 can also directly affect intracellular pathways (B) in a PPAR-γ-dependent and/or -independent manner. Intracellular 15d-PGJ2 can be generated either from the endogenous synthesis pathway () or by entry through an unknown transporter or passive diffusion. 15d-PGJ2 may react with cysteinyl residues in IKKβ and p65 as well as p50 to repress NK-κB-mediated transactivation activity. 15d-PGJ2 can also bind PPAR-γ, and the ligand/receptor complex interacts with RXR to form a heterodimer that recognizes PPRE in the promoter region of target genes leading to active transcription. In addition, PPAR-γ can compete with other transcription factors such as AP-1 and NF-κB for sequestering essential cofactors such as p300/CBP through protein– protein interactions. Furthermore, 15d-PGJ2 affects other signalling pathways, including the MAPK/ERK pathway through undefined mechanisms.

Text mining of the figure suggests these Homo sapiens genes: MAPK8, PTGDR2, NFKB1, MAPK14, MAPK10, PPARA, MAPK13, MAPK12, MAPK1, MAPK11, PPARD, MAPK9, MAPK3, HPGDS, PPARG
